(glutathione)4[2Fe(III)-2S] cluster(in) + ATP + H2O = (glutathione)4[2Fe(III)-2S] cluster(out) + ADP + phosphate + H(+)
Rhea reaction RHEA:67028

Left side:
- (glutathione)4[2Fe(III)-2S] cluster (inside): CHEBI:167627; formula C40H60Fe2N12O24S6, charge -6; SMILES [NH3+][C@@H](CCC(=O)N[C@@H](CS[Fe-]1(SC[C@H](NC(=O)CC[C@H]([NH3+])C(=O)[O-])C(=O)NCC(=O)[O-])S[Fe-](SC[C@H](NC(=O)CC[C@H]([NH3+])C(=O)[O-])C(=O)NCC(=O)[O-])(SC[C@H](NC(=O)CC[C@H]([NH3+])C(=O)[O-])C(=O)NCC(=O)[O-])S1)C(=O)NCC(=O)[O-])C(=O)[O-]
- ATP [ATP(4−)]: CHEBI:30616; formula C10H12N5O13P3, charge -4; SMILES Nc1ncnc2c1ncn2[C@@H]1O[C@H](COP(=O)([O-])OP(=O)([O-])OP(=O)([O-])[O-])[C@@H](O)[C@H]1O
- H2O [water]: CHEBI:15377; formula H2O, charge 0; SMILES O
Right side:
- (glutathione)4[2Fe(III)-2S] cluster (outside): CHEBI:167627; formula C40H60Fe2N12O24S6, charge -6; SMILES [NH3+][C@@H](CCC(=O)N[C@@H](CS[Fe-]1(SC[C@H](NC(=O)CC[C@H]([NH3+])C(=O)[O-])C(=O)NCC(=O)[O-])S[Fe-](SC[C@H](NC(=O)CC[C@H]([NH3+])C(=O)[O-])C(=O)NCC(=O)[O-])(SC[C@H](NC(=O)CC[C@H]([NH3+])C(=O)[O-])C(=O)NCC(=O)[O-])S1)C(=O)NCC(=O)[O-])C(=O)[O-]
- ADP [ADP(3−)]: CHEBI:456216; formula C10H12N5O10P2, charge -3; SMILES Nc1ncnc2c1ncn2[C@@H]1O[C@H](COP(=O)([O-])OP(=O)([O-])[O-])[C@@H](O)[C@H]1O
- phosphate [hydrogenphosphate]: CHEBI:43474; formula HO4P, charge -2; SMILES O=P([O-])([O-])O
- H(+) [hydron]: CHEBI:15378; formula H, charge 1; SMILES [H+]
Reaction SMILES (left to right): [NH3+][C@@H](CCC(=O)N[C@@H](CS[Fe-]1(SC[C@H](NC(=O)CC[C@H]([NH3+])C(=O)[O-])C(=O)NCC(=O)[O-])S[Fe-](SC[C@H](NC(=O)CC[C@H]([NH3+])C(=O)[O-])C(=O)NCC(=O)[O-])(SC[C@H](NC(=O)CC[C@H]([NH3+])C(=O)[O-])C(=O)NCC(=O)[O-])S1)C(=O)NCC(=O)[O-])C(=O)[O-].NC1=NC=NC2=C1N=CN2[C@@H]1O[C@H](COP(=O)([O-])OP(=O)([O-])OP(=O)([O-])[O-])[C@@H](O)[C@H]1O.[H]O[H]>>[NH3+][C@@H](CCC(=O)N[C@@H](CS[Fe-]1(SC[C@H](NC(=O)CC[C@H]([NH3+])C(=O)[O-])C(=O)NCC(=O)[O-])S[Fe-](SC[C@H](NC(=O)CC[C@H]([NH3+])C(=O)[O-])C(=O)NCC(=O)[O-])(SC[C@H](NC(=O)CC[C@H]([NH3+])C(=O)[O-])C(=O)NCC(=O)[O-])S1)C(=O)NCC(=O)[O-])C(=O)[O-].NC1=NC=NC2=C1N=CN2[C@@H]1O[C@H](COP(=O)([O-])OP(=O)([O-])[O-])[C@@H](O)[C@H]1O.O=P([O-])([O-])O.[H+]
Status: approved, transport across a membrane, chemically balanced.

Enzymes curated in Swiss-Prot (5 proteins, 5 organisms):
- Homo sapiens (Human): ABCB7, Iron-sulfur clusters transporter ABCB7, mitochondrial (O75027; physiological direction left-to-right; experimental; PMID:33157103)
- Danio rerio (Zebrafish) (Brachydanio rerio): abcb7, Iron-sulfur clusters transporter ABCB7, mitochondrial (E7F6F7; physiological direction left-to-right; by similarity)
- Mus musculus (Mouse): Abcb7, Iron-sulfur clusters transporter ABCB7, mitochondrial (Q61102; physiological direction left-to-right; by similarity)
- Oryzias latipes (Japanese rice fish) (Japanese killifish): abcb7, Iron-sulfur clusters transporter ABCB7, mitochondrial (H2LNR5; physiological direction left-to-right; by similarity)
- Rattus norvegicus (Rat): Abcb7, Iron-sulfur clusters transporter ABCB7, mitochondrial (Q704E8; physiological direction left-to-right; by similarity)

Literature: PMID:33157103
